A drug

## Properties
  Formula: C19H9Cl2F2N3OS
  Exact mass: 434.9811
  Mol weight: 436.26

## Efficacy
  Anti-inflammatory, Mitogen-activated protein kinase inhibitor

## Targets
  P38

## Pathways of the targets
  MAPK signaling pathway (hsa04010)
  Inflammatory mediator regulation of TRP channels (hsa04750)

This drug is Neflamapimod (USAN/INN).
KEGG drug D10959

## Classification
  Target-based classification of drugs > Protein kinases > Serine/threonine kinases > CMGC group > P38

## Cross-references
  CAS: 209410-46-8
  PubChem: 342581809
  PDB-CCD: 52P[PDBj]
